EC 1.14.15.31: 2-hydroxy-5-methyl-1-naphthoate 7-hydroxylase

Class: Oxidoreductases (EC 1.-.-.-) > Acting on paired donors, with incorporation or reduction of molecular oxygen. The oxygen incorporated need not be derived from O2 (EC 1.14.-.-) > With reduced iron-sulfur protein as one donor, and incorporation of one atom of oxygen (EC 1.14.15.-)
Reaction catalysed:
- 2-hydroxy-5-methyl-1-naphthoate + 2 reduced [2Fe-2S]-[ferredoxin] + O2 + 2 H(+) = 2,7-dihydroxy-5-methyl-1-naphthoate + 2 oxidized [2Fe-2S]-[ferredoxin] + H2O
Rhea reactions: 2-hydroxy-5-methyl-1-naphthoate + 2 reduced [2Fe-2S]-[ferredoxin] + O2 + 2 H(+) = 2,7-dihydroxy-5-methyl-1-naphthoate + 2 oxidized [2Fe-2S]-[ferredoxin] + H2O (RHEA:42828)
Comments:
- A cytochrome P450 (heme-thiolate) protein involved in the synthesis of neocarzinostatin in the bacterium Streptomyces carzinostaticus.
- Formerly EC 1.14.99.49.
Cofactors recorded on its proteins: heme (1)
Pathways recorded on its proteins:
- Antibiotic biosynthesis (1)

Swiss-Prot proteins (1 in 1 organisms):
- Streptomyces carzinostaticus: ncsB3 (Q84HB6)
